MNXR140420: apo-salmochelin esterase

Reaction: enterobactin + H2O = N-(2,3-dihydroxybenzoyl)-L-serine trimer
Mass and charge balanced.
EC numbers: 3.1.1.107 (apo-salmochelin esterase)

The same reaction in each source database:
- KEGG R12473 (apo-salmochelin esterase): Enterochelin + H2O <=> N-(2,3-Dihydroxybenzoyl)-L-serine trimer
- MetaCyc RXN-14477: enterobactin + H2O => N-(2,3-dihydroxybenzoyl)-L-serine trimer + H+
- Rhea 60384: enterobactin + H2O = N-(2,3-dihydroxybenzoyl)-L-serine trimer
- ModelSEED rxn41151: H2O + Enterobactin = H+ + (2,3-dihydroxybenzoylserine)3
